oxotremorine M
Homo sapiens, Comparative Toxicogenomics Database, MeSH C042743

Oxotremorine M results in increased phosphorylation of protein:
- BCAR1, PTK2, PXN (PMID 10537051)

Oxotremorine M results in increased expression of mRNA:
- FOS (PMID 11128034)

Interactions in context:
- Atropine inhibits the reaction [[oxotremorine M co-treated with Wortmannin] inhibits the reaction [oxophenylarsine results in increased phosphorylation of BCAR1 protein]] (PMID 10537051)
- [oxotremorine M co-treated with Wortmannin] inhibits the reaction [oxophenylarsine results in increased phosphorylation of BCAR1 protein] (PMID 10537051)
- Wortmannin inhibits the reaction [oxotremorine M results in increased phosphorylation of BCAR1 protein] (PMID 10537051)
- brucine promotes the reaction [oxotremorine M binds to CHRM1 protein] (PMID 9224827)
- CHRM1 protein binds to oxotremorine M (PMID 9224827)
- CHRM2 protein binds to oxotremorine M (PMID 9224827)
- eburnamonine promotes the reaction [oxotremorine M binds to CHRM2 protein] (PMID 9224827)
- brucine promotes the reaction [oxotremorine M binds to CHRM3 protein] (PMID 9224827)
- CHRM3 protein binds to oxotremorine M (PMID 9224827)
- brucine promotes the reaction [oxotremorine M binds to CHRM4 protein] (PMID 9224827)
- CHRM4 protein binds to oxotremorine M (PMID 9224827)
- 4-diphenylacetoxy-1,1-dimethylpiperidinium inhibits the reaction [oxotremorine M results in increased expression of FOS mRNA] (PMID 11128034)
- Atropine inhibits the reaction [oxotremorine M inhibits the reaction [[Wortmannin co-treated with lysophosphatidic acid] results in increased phosphorylation of PTK2 protein]] (PMID 10537051)
- Atropine inhibits the reaction [oxotremorine M inhibits the reaction [[Wortmannin co-treated with oxophenylarsine] results in increased phosphorylation of PTK2 protein]] (PMID 10537051)
- Atropine inhibits the reaction [oxotremorine M promotes the reaction [[Tetradecanoylphorbol Acetate co-treated with Wortmannin] results in increased phosphorylation of PTK2 protein]] (PMID 10537051)
- [oxophenylarsine co-treated with oxotremorine M] results in increased phosphorylation of PTK2 protein (PMID 10537051)
- oxotremorine M inhibits the reaction [[Wortmannin co-treated with lysophosphatidic acid] results in increased phosphorylation of PTK2 protein] (PMID 10537051)
- oxotremorine M inhibits the reaction [[Wortmannin co-treated with oxophenylarsine] results in increased phosphorylation of PTK2 protein] (PMID 10537051)
- oxotremorine M promotes the reaction [[Tetradecanoylphorbol Acetate co-treated with Wortmannin] results in increased phosphorylation of PTK2 protein] (PMID 10537051)
- [Tetradecanoylphorbol Acetate co-treated with oxotremorine M] results in increased phosphorylation of PTK2 protein (PMID 10537051)
- [Wortmannin co-treated with Tetradecanoylphorbol Acetate] inhibits the reaction [oxotremorine M results in increased phosphorylation of PTK2 protein] (PMID 10537051)
- Atropine inhibits the reaction [[oxotremorine M co-treated with Wortmannin] inhibits the reaction [oxophenylarsine results in increased phosphorylation of PXN protein]] (PMID 10537051)
- [oxotremorine M co-treated with Wortmannin] inhibits the reaction [oxophenylarsine results in increased phosphorylation of PXN protein] (PMID 10537051)
- Wortmannin inhibits the reaction [oxotremorine M results in increased phosphorylation of PXN protein] (PMID 10537051)

Effects on cell and tissue processes:
- AKAP5 protein affects the reaction [AKAP5 protein affects the reaction [oxotremorine M results in decreased voltage-gated potassium channel activity]], in Superior Cervical Ganglion, Neurons (PMID 26348896)
